MNXR177163: RXN-8300.c

Reaction: 1-(9Z,12Z-octadecadienoyl)-2-(7Z,10Z,13Z-hexadecatrienoyl)-3-beta-D-galactosyl-sn-glycerol = 1-(9Z-octadecenoyl)-2-(7Z,10Z,13Z-hexadecatrienoyl)-3-beta-D-galactosyl-sn-glycerol
Not balanced or not checked.
Compounds:
- 1-(9Z,12Z-octadecadienoyl)-2-(7Z,10Z,13Z-hexadecatrienoyl)-3-beta-D-galactosyl-sn-glycerol (MNXM7976; slm:000500534), C43H72O10, charge 0, SMILES CC/C=C\C/C=C\C/C=C\CCCCCC(=O)O[C@H](COC(=O)CCCCCCC/C=C\C/C=C\CCCCC)CO[C@@H]1O[C@H](CO)[C@H](O)[C@H](O)[C@H]1O
- 1-(9Z-octadecenoyl)-2-(7Z,10Z,13Z-hexadecatrienoyl)-3-beta-D-galactosyl-sn-glycerol (MNXM9559; chebi:136794), C43H74O10, charge 0, SMILES CC/C=C\C/C=C\C/C=C\CCCCCC(=O)O[C@H](COC(=O)CCCCCCC/C=C\CCCCCCCC)CO[C@@H]1O[C@H](CO)[C@H](O)[C@H](O)[C@H]1O
EC numbers: 1.14.99.-

The same reaction in each source database:
- ModelSEED rxn24773 (RXN-8300.c): 1-(9Z-octadecenoyl)-2-(7Z,10Z,13Z-hexadecatrienoyl)-3-O-beta-D-galactosyl-sn-glycerol = 2 H+ + 1-(9Z,12Z-octadecadienoyl)-2-(7Z,10Z,13Z-hexadecatrienoyl)-3-O-beta-D-galactosyl-sn-glycerol
- ModelSEED rxn24774 (RXN-8300.d): 1-(9Z-octadecenoyl)-2-(7Z,10Z,13Z-hexadecatrienoyl)-3-O-beta-D-galactosyl-sn-glycerol = 2 H+ + 1-(9Z,12Z-octadecadienoyl)-2-(7Z,10Z,13Z-hexadecatrienoyl)-3-O-beta-D-galactosyl-sn-glycerol
